Data on one enzyme class from the literature (BRENDA) (part 2 of 5)
Reaction: maltose = alpha,alpha-trehalose

Metals and ions:
- TreS activity is not affected by NH4+, Ca2+, and Mg2+; Enterobacter hormaechei [Yue 2009]
- no effects by Ba2+ and K+ at up to 10 mM; Thermobaculum terrenum [Wang 2017]
- the enzyme has four potential metal ion-binding sites; Thermobaculum terrenum [Wang 2017]
- Ca2+ (123% relative activity at 1 mM); Paenarthrobacter aurescens [Xiuli 2009]
- Ca2+ (8% activating at 10 mM); Thermobaculum terrenum [Wang 2017]
- Ca2+ (hepta-coordinated calcium-ion-binding site located about 13 A from the active site at the interface between domain A and domain B, enzyme binding structure, overview); Mycolicibacterium smegmatis [Caner 2013]
- Ca2+ (the Ca2+ site is coordinated by the side chains of Asn105, Asp179 and Glu216 and the backbone O atoms of Tyr213 and Leu214. Many alpha-amylases contain a similar calcium site that involves the conserved asparagine and aspartate residues); Deinococcus radiodurans [Wang 2014a]
- Cl- (enzyme binding structure of 4 Cl- ions, overview); Mycolicibacterium smegmatis [Caner 2013]
- Fe2+ (114% activity at 1 mM); Corynebacterium glutamicum [Kim 2010b]
- Fe2+ (9% activating at 10 mM); Thermobaculum terrenum [Wang 2017]
- K+ (10 mM, 22% increase in activity); Pseudomonas putida [Ma 2006]
- K+ (activates); Pseudomonas putida [Wang 2014c]
- Li+ 1 mM, slightly enhances the activity (6.7%) Acidiplasma sp. MBA-1 Mg2+ 1 mM, slightly enhances the activity (10.9%) Acidiplasma sp. MBA-1 [Al Faik 2019]
- Mg2+ (10 mM, 29% increase in activity); Pseudomonas putida [Ma 2006]
- Mg2+ (112% activity at 1 mM); Corynebacterium glutamicum [Kim 2010b]
- Mg2+ (118% relative activity at 1 mM); Paenarthrobacter aurescens [Xiuli 2009]
- Mg2+ (8% activating at 10 mM); Thermobaculum terrenum [Wang 2017]
- Mg2+ (activates); Pseudomonas putida [Wang 2014c]
- Mg2+ (hexa-coordinated magnesium ion located in the solvent-accessible loop L1, residues 50-60, of domain A, about 25 A from the catalytic center, enzyme binding structure, overview. Interactions with this magnesium ion come from Asp51, Asn53, Asp55, Ile57, Asp59 and one water molecule); Mycolicibacterium smegmatis [Caner 2013]
- Mg2+ (the Mg2+ site consists of the side chains of Asp24, Asn26, Asp28 and Asp32 and the main-chain O atom of Lys30, which form part of the consensus signature DXNXDGXGD. Such a site is also found in some other GH13 member); Deinococcus radiodurans [Wang 2014a]
- Mn2+ (116% relative activity at 1 mM); Paenarthrobacter aurescens [Xiuli 2009]
- Mn2+ (8% activating at 10 mM); Thermobaculum terrenum [Wang 2017]
- Mn2+ (Mn2+ shows an enhancing effect by 11% at 1 mM); Enterobacter hormaechei [Yue 2009]
- Na+ (activates); Pseudomonas putida [Wang 2014c]
- Zn2+ (19% activating at 10 mM); Thermobaculum terrenum [Wang 2017]

Activators (+):
- pressure as a stress condition can significantly increase the activity of intracellular enzyme TSase in Thermus aquaticus. After 2 h of culture under 1.0 MPa pressure, the activity of intracellular TSase in Thermus aquaticus reaches its maximum value. The bacteria are cultured at 70°C, 150 rpm, activity is highest at 1 MPa for 2 h; Thermus aquaticus [Dong 2016]
- Ca2+ (recombinant enzyme by 19%); Thermus thermophilus [Li 2017b]
- dithiothreitol (1 mM, 110% of initial activity); Deinococcus geothermalis [Filipkowksi 2012]
- DTT (recombinant enzyme by 41%); Thermus thermophilus [Li 2017b]
- EDTA 1 mM, slightly enhances the activity (9.6%) Acidiplasma sp. MBA-1 [Al Faik 2019]

Inhibitors (-):
- TreS activity is not affected by EDTA; Enterobacter hormaechei [Yue 2009]
- no or poor inhibition by MgCl2, MnCl, BaCl2, CaCl2, SrCl2, NiCl2, CoCl2Al2(SO4), FeSO4, DTT, and EDTA; uncultured bacterium [Jiang 2013]
- not inhibited by acarbose; Mycobacterium tuberculosis, Mycolicibacterium smegmatis [Pan 2008]
- 5-fluoro-alpha-D-glucosyl fluoride (behaves like a reversible inhibitor); Mycolicibacterium smegmatis [Zhang 2011]
- acarbose (competitively inhibited by the potent alpha-glucosidase inhibitor acarbose, acarbose-binding site structure, overview); Mycolicibacterium smegmatis [Caner 2013]
- Al3+ (1 mM, complete inhibition); Picrophilus torridus [Chen 2006]
- Al3+ (98.5% inhibition at 1 mM); Deinococcus radiodurans [Filipkowski 2012]
- Al3+ (complete inhibition at 2 mM); Meiothermus ruber [Zhu 2010]
- Al3+ (complete inhibition at 2 mM, 8% inhibition of aggregated enzyme); Meiothermus ruber [Chen 2014]
- beta-mercaptoethanol (complete inhibition at 1 mM); Enterobacter hormaechei [Yue 2009]
- Ca2+; Pseudomonas putida [Wang 2014c]
- Ca2+ (10 mM, 29% loss of activity); Thermus antranikianii [Lin 2020]
- Ca2+ (13.4% inhibition at 10 mM, 9.5% at 1 mM); Deinococcus radiodurans [Filipkowski 2012]
- Ca2+ (93% residual activity at 5 mM); Corynebacterium glutamicum [Kim 2010b]
- Ca2+ (98% residual activity at 5 mM); Paenarthrobacter aurescens [Xiuli 2009]
- Ca2+ (about 10% residual activity at 10 mM); Meiothermus ruber [Zhu 2010]
- Ca2+ (the MTase activity of TreS is inhibited by 5 mM Ca2+ and other divalent cations); Mycobacterium tuberculosis, Mycolicibacterium smegmatis [Pan 2008]
- casuarine; Mycolicibacterium smegmatis [Zhang 2011]
- Cd2+ (slight inhibition); uncultured bacterium [Jiang 2013]
- Co2+ (1 mM, 55% residual activity); Deinococcus geothermalis [Filipkowksi 2012]
- Co2+ (1 mM, 56% loss of activity); Thermus antranikianii [Lin 2020]
- Co2+ (17.2% inhibition at 1 mM); Deinococcus radiodurans [Filipkowski 2012]
- Co2+ (about 5% residual activity at 10 mM); Meiothermus ruber [Zhu 2010]
- Co2+ 1 mM, 38% loss of activity Acidiplasma sp. MBA-1 Cu2+ 1 mM, complete inhibition Acidiplasma sp. MBA-1 Ni2+ 1 mM, 58% loss of activity Acidiplasma sp. MBA-1 Zn2+ 1 mM, 67% loss of activity Acidiplasma sp. MBA-1 [Al Faik 2019]
- Cu2+; Thermus aquaticus, Pimelobacter sp., Deinococcus radiodurans [Nishimoto 1996a, Nishimoto 1996b, Wang 2007b]
- Cu2+ (1 mM, 5% residual activity); Deinococcus geothermalis [Filipkowksi 2012]
- Cu2+ (1 mM, 83% loss of activity); Thermus antranikianii [Lin 2020]
- Cu2+ (10 mM, 85% residual activity); Pseudomonas putida [Ma 2006]
- Cu2+ (34% inhibition at 1 mM, 41% at 10 mM); Thermobaculum terrenum [Wang 2017]
- Cu2+ (45.4% residual activity at 5 mM); Corynebacterium glutamicum [Kim 2010b]
- Cu2+ (52% residual activity at 1 mM); Enterobacter hormaechei [Yue 2009]
- Cu2+ (complete inhibition at 10 mM); Deinococcus radiodurans [Filipkowski 2012]
- Cu2+ (complete inhibition at 2 mM); Meiothermus ruber [Zhu 2010]
- Cu2+ (complete inhibition at 2 mM, 23% inhibition of aggregated enzyme); Meiothermus ruber [Chen 2014]
- Cu2+ (complete inhibition at 5 mM); Paenarthrobacter aurescens [Xiuli 2009]
- Cu2+ (inhibition of recombinant fusion protein with N-terminal beta-amylase of Clostridium thermofluorogenes and C-terminal trehalose synthase or vice versa); Thermus thermophilus [Wang 2007a]
- D-gluconohydroximino-1,5-lactam; Mycolicibacterium smegmatis [Zhang 2011]
- D-glucose (in the presence of 10 mM D-glucose, TreS shows a 3.6fold increase in Km and a nearly unchanged Vmax for maltose, implying that D-glucose is a competitive inhibitor of TreS); Meiothermus ruber [Zhu 2010]
- deoxynojirimycin; Mycolicibacterium smegmatis [Zhang 2011]
- dithiothreitol (9% inhibition at 5 mM, 12% at 10 mM); Deinococcus radiodurans [Filipkowski 2012]
- EDTA (15% inhibition at 1 mM, 35% at 10 mM); Deinococcus radiodurans [Filipkowski 2012]
- EDTA (46% inhibition at 1 mM, 100% at 10 mM); Thermobaculum terrenum [Wang 2017]
- EDTA (68.5% residual activity at 5 mM); Corynebacterium glutamicum [Kim 2010b]
- EDTA (86% residual activity at 5 mM); Paenarthrobacter aurescens [Xiuli 2009]
- EDTA (inhibitory above 1 mM); Deinococcus geothermalis [Filipkowksi 2012]
- Fe2+ (92% residual activity at 1 mM); Enterobacter hormaechei [Yue 2009]
- Fe2+ (95% inhibition at 2 mM, 5% inhibition of aggregated enzyme); Meiothermus ruber [Chen 2014]
- Fe2+ (complete inhibition at 2 mM); Meiothermus ruber [Zhu 2010]
- Fe3+ (1 mM, 60% residual activity); Deinococcus geothermalis [Filipkowksi 2012]
- Guanidine-HCl (complete inhibition at 1 M, 51% inhibition of aggregated enzyme); Meiothermus ruber [Chen 2014]
- Hg2+; Thermus aquaticus, Pimelobacter sp., Deinococcus radiodurans, uncultured bacterium [Nishimoto 1996a, Nishimoto 1996b, Wang 2007b, Jiang 2013]
- Hg2+ (1 mM, 15% residual activity); Deinococcus geothermalis [Filipkowksi 2012]
- Hg2+ (1 mM, complete inhibition); Picrophilus torridus [Chen 2006]
- Hg2+ (57% residual activity at 1 mM); Enterobacter hormaechei [Yue 2009]
- Hg2+ (complete inhibition at 1 mM); Deinococcus radiodurans [Filipkowski 2012]
- Hg2+ (inhibition of recombinant fusion protein with N-terminal beta-amylase of Clostridium thermofluorogenes and C-terminal trehalose synthase or vice versa); Thermus thermophilus [Wang 2007a]
- isofagomine; Mycolicibacterium smegmatis [Zhang 2011]
- Mg2+ (1 mM, 75% residual activity); Deinococcus geothermalis [Filipkowksi 2012]
- Mg2+ (8.5% inhibition at 1-10 mM); Deinococcus radiodurans [Filipkowski 2012]
- Mg2+ (92% residual activity at 5 mM); Paenarthrobacter aurescens [Xiuli 2009]
- Mg2+ (about 50% inhibition); Thermus thermophilus [Li 2017b]
- Mn2+ (10 mM, 60% residual activity); Pseudomonas putida [Ma 2006]
- Mn2+ (20% inhibition at 1 mM, 30% at 10 mM); Deinococcus radiodurans [Filipkowski 2012]
- Mn2+ (60.9% residual activity at 5 mM); Corynebacterium glutamicum [Kim 2010b]
- Mn2+ (85% inhibition); Thermus thermophilus [Li 2017b]
- Mn2+ (86% residual activity at 5 mM); Paenarthrobacter aurescens [Xiuli 2009]
- Mn2+ (about 10% residual activity at 10 mM); Meiothermus ruber [Zhu 2010]
- Na+ (90% residual activity at 1 mM); Enterobacter hormaechei [Yue 2009]
- Ni2+; Pimelobacter sp. [Nishimoto 1996b]
- Ni2+ (28.5% inhibition at 1mM, 45% at 10 mM); Deinococcus radiodurans [Filipkowski 2012]
- Ni2+ (49.4% residual activity at 5 mM); Corynebacterium glutamicum [Kim 2010b]
- Ni2+ (66% inhibition at 1 mM, 75% at 10 mM); Thermobaculum terrenum [Wang 2017]
- Ni2+ (about 10% residual activity at 10 mM); Meiothermus ruber [Zhu 2010]
- Pb2+; Deinococcus radiodurans [Wang 2007b]
- Pb2+ (inhibition of recombinant fusion protein with N-terminal beta-amylase of Clostridium thermofluorogenes and C-terminal trehalose synthase or vice versa); Thermus thermophilus [Wang 2007a]
- Pb2+ (slight inhibition); uncultured bacterium [Jiang 2013]
- SDS; uncultured bacterium [Jiang 2013]
- SDS (0.25% residual activity at 5 mM); Corynebacterium glutamicum [Kim 2010b]
- SDS (1 mM, 99% loss of activity); Thermus antranikianii [Lin 2020]
- SDS (10% residual activity at 1 mM); Enterobacter hormaechei [Yue 2009]
- SDS (77% inhibition at 1 mM, 100% at 10 mM); Thermobaculum terrenum [Wang 2017]
- SDS (95.1% inhibition at 5 mM); Deinococcus radiodurans [Filipkowski 2012]
- SDS (complete inhibition at 1 mM); Paenarthrobacter aurescens [Xiuli 2009]
- sodium dodecylsulfate (1 mM, complete inhibition); Picrophilus torridus [Chen 2006]
- sucrose (competitive inhibition of the interconversion between maltose and trehalose); Thermus aquaticus [Nishimoto 1997]
- Tris; Thermus aquaticus, Pimelobacter sp., uncultured bacterium [Nishimoto 1996a, Nishimoto 1996b, Jiang 2013]
- Tris (1 mM, 46% loss of activity); Thermus antranikianii [Lin 2020]
- Tris (10 mM, 9% residual activity); Deinococcus geothermalis [Filipkowksi 2012]
- Tris (58% inhibition at 5 mM, 78% at 10 mM); Deinococcus radiodurans [Filipkowski 2012]
- Tris (complete inhibition at 25 mM, 23% inhibition of aggregated enzyme); Meiothermus ruber [Chen 2014]
- Tris (inhibition of recombinant fusion protein with N-terminal beta-amylase of Clostridium thermofluorogenes and C-terminal trehalose synthase or vice versa); Thermus thermophilus [Wang 2007a]
- Tris (structural characteristics of enzyme TtTS in complex with the inhibitor TriS); Thermobaculum terrenum [Wang 2017]
- Tris (the enzyme-Tris complex may represent a substrate-induced closed conformation that facilitates intramolecular isomerization and minimize disaccharide hydrolysis); Deinococcus radiodurans [Wang 2014a]
- Urea (90% inhibition at 2 M, 1% inhibition of aggregated enzyme); Meiothermus ruber [Chen 2014]
- validoxylamine (strong inhibition); Mycobacterium tuberculosis, Mycolicibacterium smegmatis [Pan 2008]
- xylodeoxynojirimycin; Mycolicibacterium smegmatis [Zhang 2011]
- Zn2+; Thermus aquaticus, Pimelobacter sp., Deinococcus radiodurans, uncultured bacterium, Pseudomonas putida [Nishimoto 1996a, Nishimoto 1996b, Wang 2007b, Jiang 2013, Wang 2014c]
- Zn2+ (1 mM, 29% residual activity); Deinococcus geothermalis [Filipkowksi 2012]
- Zn2+ (1 mM, 33% loss of activity); Thermus antranikianii [Lin 2020]
- Zn2+ (10 mM, 20% residual activity); Pseudomonas putida [Ma 2006]
- Zn2+ (59% residual activity at 1 mM); Enterobacter hormaechei [Yue 2009]
- Zn2+ (71.6% residual activity at 5 mM); Corynebacterium glutamicum [Kim 2010b]
- Zn2+ (80% inhibition); Thermus thermophilus [Li 2017b]
- Zn2+ (92% inhibition at 2 mM, 1% inhibition of aggregated enzyme); Meiothermus ruber [Chen 2014]
- Zn2+ (complete inhibition at 2 mM); Meiothermus ruber [Zhu 2010]
- Zn2+ (complete inhibition at 5 mM); Deinococcus radiodurans [Filipkowski 2012]
- Zn2+ (inhibition of recombinant fusion protein with N-terminal beta-amylase of Clostridium thermofluorogenes and C-terminal trehalose synthase or vice versa); Thermus thermophilus [Wang 2007a]

Ki:
- 0.000025 mM for validoxylamine (in 40 mM potassium phosphate buffer (pH 6.8), at 37°C); Mycolicibacterium smegmatis [Pan 2008]
- 0.00025 mM for deoxynojirimycin (pH 6.8, 37°C); Mycolicibacterium smegmatis [Zhang 2011]
- 0.0021 mM for D-gluconohydroximino-1,5-lactam (pH 6.8, 37°C); Mycolicibacterium smegmatis [Zhang 2011]
- 0.0025 mM for casuarine (pH 6.8, 37°C); Mycolicibacterium smegmatis [Zhang 2011]
- 0.14 mM for isofagomine (pH 6.8, 37°C); Mycolicibacterium smegmatis [Zhang 2011]
- 0.3 mM for xylodeoxynojirimycin (pH 6.8, 37°C); Mycolicibacterium smegmatis [Zhang 2011]
- 3.76 mM for D-glucose; Meiothermus ruber [Zhu 2010]

KM:
- Michaelis-Menten kinetics of recombinant His6-tagged wild-type and mutant enzymes; Thermus thermophilus [Cho 2017]
- Michaelis-Menten steady-state kinetics with 5-fluoroglycosyl fluorides, alpha-aryl glucosides, and alpha-glucosyl fluoride; Mycolicibacterium smegmatis [Zhang 2011]
- 0.008 mM for maltose (pH 6.8, 37°C); Mycolicibacterium smegmatis [Zhang 2011]
- 0.087 mM for alpha,alpha-trehalose (pH 6.8, 37°C); Mycolicibacterium smegmatis [Zhang 2011]
- 1.1 mM for maltose; Pseudomonas sp. [Ohguchi 1997]
- 10 mM for maltose (in 40 mM potassium phosphate buffer (pH 6.8), at 37°C); Mycolicibacterium smegmatis [Pan 2008]
- 112.43 mM for maltose (pH 7.0, 60°C); Thermus antranikianii [Lin 2020]
- 126 mM for maltose (pH 6.5, 30°C, recombinant wild-type enzyme); Meiothermus ruber [Wang 2012]
- 126.2 mM for maltose; Meiothermus ruber [Zhu 2010]
- 128 mM for maltose (recombinant His6-tagged mutant DM1, pH 6.5, 50°C); Thermus thermophilus [Cho 2017]
- 137.8 mM for maltose (45°C, pH 6.0, presence of 10 mM glucose); Picrophilus torridus [Chen 2006]
- 14.12 mM for maltose (recombinant free enzyme, pH 8.0, 50°C); Thermus thermophilus [Sun 2018]
- 154 mM for alpha,alpha-trehalose (pH 6.5, 30°C, recombinant mutant TSTtMr); Meiothermus ruber, Thermus thermophilus [Wang 2012]
- 1551 mM for alpha,alpha-trehalose (recombinant His6-tagged mutant DM1, pH 6.5, 50°C); Thermus thermophilus [Cho 2017]
- 158 mM for trehalose; Thermus aquaticus [Nishimoto 1997]
- 210.3 mM for trehalose (45°C, pH 6.0); Picrophilus torridus [Chen 2006]
- 25 mM for maltose (in 50 mM phosphate buffer (pH 6) at 37°C); Enterobacter hormaechei [Yue 2009]
- 254 mM for maltose (pH 7.6, 40°C); Deinococcus geothermalis [Filipkowksi 2012]
- 26 mM for trehalose; Pseudomonas sp. [Ohguchi 1997]
- 290.7 mM for maltose (pH 7.6, 30°C, recombinant His6-tagged enzyme); Deinococcus radiodurans [Filipkowski 2012]
- 34.5 mM for maltose; Thermus aquaticus [Nishimoto 1997]
- 42.4 mM for maltose (45°C, pH 6.0); Picrophilus torridus [Chen 2006]
- 456 mM for alpha,alpha-trehalose (recombinant His6-tagged mutant DM2, pH 6.5, 50°C); Thermus thermophilus [Cho 2017]
- 48 mM for maltose (recombinant His6-tagged wild-type enzyme, pH 6.5, 50°C); Thermus thermophilus [Cho 2017]
- 53.33 mM for maltose (recombinant immobilized enzyme, pH 8.0, 50°C); Thermus thermophilus [Sun 2018]
- 57.5 mM for maltose (pH 6.5, 30°C, recombinant mutant TSTtMr); Meiothermus ruber, Thermus thermophilus [Wang 2012]
- 62 mM for alpha,alpha-trehalose (recombinant His6-tagged wild-type enzyme, pH 6.5, 50°C); Thermus thermophilus [Cho 2017]
- 69.6 mM for alpha,alpha-trehalose (pH 6.5, 30°C, recombinant mutant TSMrTt); Meiothermus ruber, Thermus thermophilus [Wang 2012]
- 73.2 mM for alpha,alpha-trehalose (pH 7.0, 60°C); Thermus antranikianii [Lin 2020]
- 75 mM for alpha,alpha-trehalose (in 50 mM phosphate buffer (pH 6) at 37°C); Enterobacter hormaechei [Yue 2009]
- 77 mM for maltose (recombinant His6-tagged mutant DM2, pH 6.5, 50°C); Thermus thermophilus [Cho 2017]
- 79.2 mM for maltose (pH 6.5, 30°C, recombinant mutant TSMrTt); Meiothermus ruber, Thermus thermophilus [Wang 2012]
- 82.2 mM for alpha,alpha-trehalose (pH 6.5, 30°C, recombinant wild-type enzyme); Thermus thermophilus [Wang 2012]
- 90 mM for alpha,alpha-trehalose (in 40 mM potassium phosphate buffer (pH 6.8), at 37°C); Mycolicibacterium smegmatis [Pan 2008]
- 96.5 mM for sucrose; Thermus aquaticus [Nishimoto 1997]
- 97.4 mM for maltose (pH 6.5, 30°C, recombinant wild-type enzyme); Thermus thermophilus [Wang 2012]
- 98.9 mM for alpha,alpha-trehalose; Meiothermus ruber [Zhu 2010]
- 98.9 mM for alpha,alpha-trehalose (pH 6.5, 30°C, recombinant wild-type enzyme); Meiothermus ruber [Wang 2012]

kcat:
- 110 s-1 for alpha,alpha-trehalose (pH 6.5, 30°C, recombinant wild-type enzyme); Meiothermus ruber [Wang 2012]
- 115 s-1 for maltose (pH 6.5, 30°C, recombinant mutant TSMrTt); Meiothermus ruber, Thermus thermophilus [Wang 2012]
- 147 s-1 for maltose; Meiothermus ruber [Zhu 2010]
- 147 s-1 for maltose (pH 6.5, 30°C, recombinant wild-type enzyme); Meiothermus ruber [Wang 2012]
- 148.04 s-1 for maltose (pH 7.0, 60°C); Thermus antranikianii [Lin 2020]
- 152 s-1 for maltose (pH 6.5, 30°C, recombinant mutant TSTtMr); Meiothermus ruber, Thermus thermophilus [Wang 2012]
- 187.6 s-1 for trehalose (45°C, pH 6.0); Picrophilus torridus [Chen 2006]
- 19 s-1 for maltose (pH 6.8, 37°C); Mycolicibacterium smegmatis [Zhang 2011]
- 202 s-1 for alpha,alpha-trehalose (pH 6.5, 30°C, recombinant mutant TSTtMr); Meiothermus ruber [Wang 2012]
- 227 s-1 for maltose (pH 6.5, 30°C, recombinant wild-type enzyme); Thermus thermophilus [Wang 2012]
- 31.9 s-1 for maltose (pH 7.6, 40°C); Deinococcus geothermalis [Filipkowksi 2012]
- 61 s-1 for alpha,alpha-trehalose (pH 6.5, 30°C, recombinant mutant TSMrTt); Meiothermus ruber [Wang 2012]
- 64.84 s-1 for alpha,alpha-trehalose (pH 7.0, 60°C); Thermus antranikianii [Lin 2020]
- 66 s-1 for alpha,alpha-trehalose (pH 6.8, 37°C); Mycolicibacterium smegmatis [Zhang 2011]
- 68.9 s-1 for alpha,alpha-trehalose; Meiothermus ruber [Zhu 2010]
- 68.9 s-1 for alpha,alpha-trehalose (pH 6.5, 30°C, recombinant wild-type enzyme); Meiothermus ruber [Wang 2012]
- 95 s-1 for maltose (45°C, pH 6.0); Picrophilus torridus [Chen 2006]
- 97.8 s-1 for maltose (45°C, pH 6.0, presence of 10 mM glucose); Picrophilus torridus [Chen 2006]

kcat/KM:
- 0.697 mM-1 s-1 for alpha,alpha-trehalose (pH 6.5, 30°C, recombinant wild-type enzyme); Meiothermus ruber [Wang 2012]
- 0.7 mM-1 s-1 for alpha,alpha-trehalose; Meiothermus ruber [Zhu 2010]
- 0.75 mM-1 s-1 for alpha,alpha-trehalose (pH 6.8, 37°C); Mycolicibacterium smegmatis [Zhang 2011]
- 0.871 mM-1 s-1 for alpha,alpha-trehalose (pH 6.5, 30°C, recombinant mutant TSMrTt); Meiothermus ruber, Thermus thermophilus [Wang 2012]
- 0.885 mM-1 s-1 for alpha,alpha-trehalose (pH 7.0, 60°C); Thermus antranikianii [Lin 2020]
- 1.16 mM-1 s-1 for maltose (pH 6.5, 30°C, recombinant wild-type enzyme); Meiothermus ruber [Wang 2012]
- 1.17 mM-1 s-1 for maltose; Meiothermus ruber [Zhu 2010]
- 1.31 mM-1 s-1 for maltose (pH 7.0, 60°C); Thermus antranikianii [Lin 2020]
- 1.32 mM-1 s-1 for alpha,alpha-trehalose (pH 6.5, 30°C, recombinant mutant TSTtMr); Meiothermus ruber, Thermus thermophilus [Wang 2012]
- 1.33 mM-1 s-1 for alpha,alpha-trehalose (pH 6.5, 30°C, recombinant wild-type enzyme); Thermus thermophilus [Wang 2012]
- 1.5 mM-1 s-1 for maltose (pH 6.5, 30°C, recombinant mutant TSMrTt); Meiothermus ruber, Thermus thermophilus [Wang 2012]
- 2.4 mM-1 s-1 for maltose (pH 6.8, 37°C); Mycolicibacterium smegmatis [Zhang 2011]
- 2.51 mM-1 s-1 for maltose (pH 6.5, 30°C, recombinant wild-type enzyme); Thermus thermophilus [Wang 2012]
- 2.7 mM-1 s-1 for maltose (pH 6.5, 30°C, recombinant mutant TSTtMr); Meiothermus ruber, Thermus thermophilus [Wang 2012]

Specific activity:
- 0.05 µmol/min/mg (cell-free extract, at pH 6.0 and 45°C for 25 min using maltose as substrate); Picrophilus torridus [Chou 2010]
- 0.25 µmol/min/mg (after 5.3fold purification, at pH 6.0 and 45°C for 25 min using maltose as substrate); Picrophilus torridus [Chou 2010]
- 0.96 µmol/min/mg (Mn2+-loaded, immobilized enzyme at pH 6.0 and 40°C); Picrophilus torridus [Wu 2011]
- 1.17 µmol/min/mg (Fe3+-loaded, immobilized enzyme at pH 6.0 and 40°C); Picrophilus torridus [Wu 2011]
- 1.55 µmol/min/mg (Cu2+-loaded, immobilized enzyme at pH 6.0 and 40°C); Picrophilus torridus [Wu 2011]
- 11.4 µmol/min/mg (pH 7.6, 30°C); Deinococcus radiodurans [Cai 2018a]
- 133.5 µmol/min/mg (purified recombinant enzyme, pH 9.0, 45°C); uncultured bacterium [Jiang 2013]
- 135 µmol/min/mg; Thermus aquaticus [Nishimoto 1996a]
- 14.95 µmol/min/mg (pH 7.6, 40°C); Deinococcus geothermalis [Filipkowksi 2012]
- 16.8 µmol/min/mg; Thermus aquaticus [Nishimoto 1996a]
- 18.5 µmol/min/mg (pH 6.0, 37°C); Enterobacter hormaechei [Cai 2018a]
- 18.5 µmol/min/mg (purified enzyme, at 37°C); Enterobacter hormaechei [Yue 2009]
- 2 µmol/min/mg (pH 9.0, 50°C); Thermus thermophilus [Cai 2018a]
- 2.84 µmol/min/mg (Ni2+-loaded, immobilized enzyme at pH 6.0 and 40°C); Picrophilus torridus [Wu 2011]
- 3.3 µmol/min/mg (Zn2+-loaded, immobilized enzyme at pH 6.0 and 40°C); Picrophilus torridus [Wu 2011]
- 3.98 µmol/min/mg (Co2+-loaded, immobilized enzyme at pH 6.0 and 40°C); Picrophilus torridus [Wu 2011]
- 41.2 µmol/min/mg; Pseudomonas sp. [Ohguchi 1997]
- 79.2 µmol/min/mg (pH 8.5, 35°C); Pseudomonas stutzeri [Cai 2018a]
- 80 µmol/min/mg (45°C, pH 6.0); Picrophilus torridus [Chen 2006]
- 80 µmol/min/mg (pH 6.0, 45°C); Picrophilus torridus [Cai 2018a]

Function:
- determination and analysis of the structure of the enzyme and of the enzyme in complex with acarbose, oligosaccharide-binding site within the C-terminal domain, catalytic site structure, overview. Structure-function analysis; Mycolicibacterium smegmatis [Caner 2013]
- enzyme structure analysis and molecular modeling, overview; Meiothermus ruber [Wang 2012]
- residues Tyr213, Glu320 and Glu324 are essential within the +1 subsite for the enzyme activity. The interaction networks between subdomains B and S7 seal the active-site entrance; Deinococcus radiodurans [Wang 2014a]
- the C-terminal domain from TtTS plays a key role in maintaining the thermostability, reducing the byproduct glucose formation, and increasing enzyme activity; Thermus thermophilus [Cai 2018a]
- the C-terminal domain in the wild-type enzyme is important for retaining the glucose moiety of the substrate within the active site; Thermus thermophilus [Cho 2017]
- the enzyme TtTreS contains a unique C-terminal domain apart from the active domain, it plays a key role in maintaining the thermophilicity and thermostability of TtTreS; Thermus thermophilus [Li 2017a]
- the enzyme's catalytic cleft consists of Asp202-Glu244-Asp310 and various conserved substrate-binding residues, three-dimensional structure enzyme structure and active site structure; Thermobaculum terrenum [Wang 2017]
- the highly conserved Asp294 residue is critical for catalytic activity, homology modeling and flexible docking studies of the enzyme-substrate system, overview; Pseudomonas putida [Su 2014]
- evolution (enzyme TtTS belongs to the glycoside hydrolase family 13 and exhibits the typical three domain structure); Thermobaculum terrenum [Wang 2017]
- evolution (phylogenetic tree); Thermus thermophilus, Paenarthrobacter aurescens, Meiothermus ruber, Deinococcus geothermalis, Deinococcus radiodurans, Mycolicibacterium smegmatis, Corynebacterium glutamicum, Picrophilus torridus, Thermobaculum terrenum, Thermobifida fusca, Thermomonospora curvata, Enterobacter hormaechei, Pseudomonas sp. P8005, Pseudomonas stutzeri, Rhodococcus opacus [Cai 2018a]
- evolution (the enzyme belongs to glycoside hydrolase family GH13); Mycolicibacterium smegmatis [Caner 2013]
- evolution (the enzyme belongs to the glycosyl hydrolase family 13); uncultured bacterium [Jiang 2013]
- evolution (the enzyme is a retaining alpha-transglycosidase in the alpha-amylase family (GH13)); Mycolicibacterium smegmatis [Zhang 2011]
- evolution (trehalose synthase belongs to glycoside hydrolase family 13 (GH13), which includes a diverse range of carbohydrate-metabolizing enzymes. The GH13 enzymes share a catalytic (beta/alpha)8-barrel and a C-terminal beta-sandwich (domain C) as their structurally conserved core. Substrate-induced rotation of subdomain B has been maintained during evolution); Deinococcus radiodurans [Chow 2017]
- malfunction (disruption of the interaction networks through the replacement of Arg148 and Asn253 with alanine results in a decrease in isomerase activity by 8-9fold and an increased hydrolase activity by 1.5-1.8fold. The N253A structure shows a small pore created for water entry. Active site structure and substrate-induced conformational changes, enzyme structure comparisons, detailed overview); Deinococcus radiodurans [Wang 2014a]
- malfunction (the C-terminal domain of the three-domain-comprising trehalose synthase from Thermus thermophilus is truncated in order to study the effect on the enzyme's activity and substrate specificity. Two truncated enzymes (DM1 and DM2) show lower maltose- and trehalose-converting activities and a different transglycosylation reaction mechanism compared to the wild-type enzyme. In the mutants, the glucose moiety cleaved from the maltose substrate is released from the enzyme and intercepted by external glucose oxidase, preventing the production of trehalose. Mutant DM1 synthesizes much higher amounts of mannose-containing disaccharide trehalose analogue (Man-TA) than does the wild-type or mutant DM2. The mutant enzymes could be used to produce Man-TA, a postulatedinhibitor of gut disaccharidases); Thermus thermophilus [Cho 2017]
- metabolism (trehalose synthase catalyzes the reversible conversion of maltose into trehalose in mycobacteria as one of three biosynthetic pathways to this nonreducing disaccharide); Mycolicibacterium smegmatis [Caner 2013]
- physiological function (importance of trehalose to survival of mycobacteria, possible association of the enzyme with glycogen enhances its role in glycogen biosynthesis and degradation); Mycolicibacterium smegmatis [Caner 2013]
- physiological function (the enzyme functions primarily in the mobilization of trehalose as a glycogen precursor); Mycolicibacterium smegmatis [Zhang 2011]
- physiological function (the thermostable enzyme trehalose synthase from Thermobaculum terrenum (TtTS) catalyzes the reversible interconversion of maltose and trehalose); Thermobaculum terrenum [Wang 2017]

Enzyme: EC 5.4.99.16: maltose alpha-D-glucosyltransferase.

References:
[Nishimoto 1996a] Nishimoto, T.; Nakada, T.; Chaen, H.; Fukuda, S.; Sugimoto, T.; Kurimoto, M.; Tsujisaka, Y. Purification and characterization of a thermostable trehalose synthase from Thermus aquaticus (1996), Biosci. Biotechnol. Biochem., 60, 835-839.
[Nishimoto 1996b] Nishimoto, T.; Nakano, M.; Nakada, T.; Chaen, H.; Fukuda, S.; Sugimoto, T.; Kurimoto, M.; Tsujisaka, Y. Purification and properties of a novel enzyme, trehalose synthase, from Pimelobacter sp. R48 (1996), Biosci. Biotechnol. Biochem., 60, 640-644.
[Nishimoto 1997] Nishimoto, T.; Nakada, T.; Chaen, H.; Fukuda, S.; Sugimoto, T.; Kurimoto, M.; Tsujisaka, Y. Action of a thermostable trehalose synthase from Thermus aquaticus on sucrose (1997), Biosci. Biotechnol. Biochem., 61, 898-899.
[Ohguchi 1997] Ohguchi, M.; Kubota, N.; Wada, T.; Yoshinaga, K.; Uritani, M.; Yagisawa, M.; Ohishi, K.; Yamagishi, M.; Ohta, T.; Ishikawa, K. Purification and properties of trehalose-synthesizing enzyme from Pseudomonas sp. F1 (1997), J. Ferment. Bioeng., 84, 358-360.
[Chen 2006] Chen, Y.S.; Lee, G.C.; Shaw, J.F. Gene cloning, expression, and biochemical characterization of a recombinant trehalose synthase from Picrophilus torridus in Escherichia coli (2006), J. Agric. Food Chem., 54, 7098-7104.
[Wang 2007a] Wang, J.H.; Tsai, M.Y.; Lee, G.C.; Shaw, J.F. Construction of a recombinant thermostable beta-amylase-trehalose synthase bifunctional enzyme for facilitating the conversion of starch to trehalose (2007), J. Agric. Food Chem., 55, 1256-1263.
[Wang 2007b] Wang, J.H.; Tsai, M.Y.; Chen, J.J.; Lee, G.C.; Shaw, J.F. Role of the C-terminal domain of Thermus thermophilus trehalose synthase in the thermophilicity, thermostability, and efficient production of trehalose (2007), J. Agric. Food Chem., 55, 3435-3443.
[Ma 2006] Ma, Y.; Xue, L.; Sun, D. Characteristics of trehalose synthase from permeablized Pseudomonas putida cells and its application in converting maltose into trehalose. (2006), J. Food Eng., 77, 342-347.
[Pan 2008] Pan, Y.T.; Carroll, J.D.; Asano, N.; Pastuszak, I.; Edavana, V.K.; Elbein, A.D. Trehalose synthase converts glycogen to trehalose (2008), FEBS J., 275, 3408-3420.
[Xiuli 2009] Xiuli, W.; Hongbiao, D.; Ming, Y.; Yu, Q. Gene cloning, expression, and characterization of a novel trehalose synthase from Arthrobacter aurescens (2009), Appl. Microbiol. Biotechnol., 83, 477-482.
[Zhu 2010] Zhu, Y.; Wei, D.; Zhang, J.; Wang, Y.; Xu, H.; Xing, L.; Li, M. Overexpression and characterization of a thermostable trehalose synthase from Meiothermus ruber (2010), Extremophiles, 14, 1-8.
[Yue 2009] Yue, M.; Wu, X.L.; Gong, W.N.; Ding, H.B. Molecular cloning and expression of a novel trehalose synthase gene from Enterobacter hormaechei (2009), Microb. Cell Fact., 8, 34.
[Chou 2010] Chou, H.; Chang, S.; Lee, G.; Chen, Y.; Yeh, T.; Akoh, C.; Shaw, J. Site-directed mutagenesis improves the thermostability of a recombinant Picrophilus torridus trehalose synthase and efficiency for the production of trehalose from sweet potato starch (2010), Food Chem., 119, 1017-1022.
[Kim 2010b] Kim, T.; Jang, J.; Cho, H.; Lee, H.; Kim, Y. Gene cloning and characterization of a trehalose synthase from Corynebacterium glutamicum ATCC13032 (2010), Food Sci. Biotechnol., 19, 565-569.
[Wu 2011] Wu, T.; Lin, S.; Shaw, J. Integrated process for the purification and immobilization of recombinant trehalose synthase for trehalose production (2011), Process Biochem., 46, 1481-1485.
[Filipkowksi 2012] Filipkowksi, P.; Panek, A.; Felcykowska, A.; Pieorow, O.; Synowiecki, J. Expression of Deinococcus geothermalis trehalose synthase gene in Escherichia coli and its einzymatic properties (2012), Afr. J. Biotechnol., 11, 13131-13139.
[Filipkowski 2012] Filipkowski, P.; Pietrow, O.; Panek, A.; Synowiecki, J. Properties of recombinant trehalose synthase from Deinococcus radiodurans expressed in Escherichia coli (2012), Acta Biochim. Pol., 59, 425-431.
[Su 2014] Su, J.; Wang, T.; Ma, C.; Li, Z.; Li, Z.; Wang, R. Homology modeling and function of trehalose synthase from Pseudomonas putida P06 (2014), Biotechnol. Lett., 36, 1009-1013.
[Wang 2012] Wang, Y.; Zhang, J.; Wang, W.; Liu, Y.; Xing, L.; Li, M. Effects of the N-terminal and C-terminal domains of Meiothermus ruber CBS-01 trehalose synthase on thermostability and activity (2012), Extremophiles, 16, 377-385.
[Caner 2013] Caner, S.; Nguyen, N.; Aguda, A.; Zhang, R.; Pan, Y.T.; Withers, S.G.; Brayer, G.D. The structure of the Mycobacterium smegmatis trehalose synthase reveals an unusual active site configuration and acarbose-binding mode (2013), Glycobiology, 23, 1075-1083.
[Zhang 2011] Zhang, R.; Pan, Y.T.; He, S.; Lam, M.; Brayer, G.D.; Elbein, A.D.; Withers, S.G. Mechanistic analysis of trehalose synthase from Mycobacterium smegmatis (2011), J. Biol. Chem., 286, 35601-35609.
[Chen 2014] Chen, Y.; Xiao, C.; Chen, X.; Yang, L.; Qi, X.; Zheng, J.; Li, M.; Zhang, J. Preparation of cross-linked enzyme aggregates in water-in-oil emulsion: application to trehalose synthase (2014), J. Mol. Catal. B, 100, 84-90.
[Jiang 2013] Jiang, L.; Lin, M.; Zhang, Y.; Li, Y.; Xu, X.; Li, S.; He Huang, S. Identification and characterization of a novel trehalose synthase gene derived from saline-alkali soil metagenomes (2013), PLoS ONE, 8, e77437.
[Wang 2014a] Wang, Y.L.; Chow, S.Y.; Lin, Y.T.; Hsieh, Y.C.; Lee, G.C.; Liaw, S.H. Structures of trehalose synthase from Deinococcus radiodurans reveal that a closed conformation is involved in catalysis of the intramolecular isomerization (2014), Acta Crystallogr. Sect. D, 70, 3144-3154 .
[Chow 2017] Chow, S.Y.; Wang, Y.L.; Hsieh, Y.C.; Lee, G.C.; Liaw, S.H. The N253F mutant structure of trehalose synthase from Deinococcus radiodurans reveals an open active-site topology (2017), Acta Crystallogr. Sect. F, 73, 588-594 .
[Cai 2018a] Cai, X.; Seitl, I.; Mu, W.; Zhang, T.; Stressler, T.; Fischer, L.; Jiang, B. Biotechnical production of trehalose through the trehalose synthase pathway current status and future prospects (2018), Appl. Microbiol. Biotechnol., 102, 2965-2976 .
[Li 2017a] Li, Y.; Wang, Z.; Feng, Y.; Yuan, Q. Improving trehalose synthase activity by adding the C-terminal domain of trehalose synthase from Thermus thermophilus (2017), Biores. Technol., 245, 1749-1756 .
[Li 2017b] Li, Y.; Sun, X.; Feng, Y.; Yuan, Q. Cloning, expression and activity optimization of trehalose synthase from Thermus thermophilus HB27 (2017), Chem. Eng. Sci., 135, 323-329 .
[Cho 2017] Cho, C.B.; Park, D.Y.; Lee, S.B. Effect of C-terminal domain truncation of Thermus thermophilus trehalose synthase on its substrate specificity (2017), Enzyme Microb. Technol., 96, 121-126 .
[Wang 2017] Wang, J.; Ren, X.; Wang, R.; Su, J.; Wang, F. Structural characteristics and function of a new kind of thermostable trehalose synthase from Thermobaculum terrenum (2017), J. Agric. Food Chem., 65, 7726-7735 .
[Wang 2014c] Wang, T.; Dai, K.; Liu, H.; Jia, S.; Wang, R. Cloning and expression of a trehalose synthase from Pseudomonas putida KT2440 in Bacillus subtilis W800N for the production of trehalose (2014), J. Pure Appl. Microbiol., 8, 1687-1692 .
[Sun 2018] Sun, J.; Wang, S.; Li, W.; Li, R.; Chen, S.; Ri, H.; Kim, T.; Kang, M.; Sun, L.; Sun, X.; Yuan, Q. Improvement of trehalose production by immobilized trehalose synthase from Thermus thermophilus HB27 (2018), Molecules, 23, pii: E1087 .
[Dong 2016] Dong, Y.; Ma, L.; Duan, Y. The effect of high pressure on the intracellular trehalose synthase activity of Thermus aquaticus (2016), World J. Microbiol. Biotechnol., 32, 11 .
[Lin 2020] Lin, Y.F.; Su, P.C.; Chen, P.T. Production and characterization of a recombinant thermophilic trehalose synthase from Thermus antranikianii (2020), J. Biosci. Bioeng., 129, 418-422 .
[Al Faik 2019] Al Faik, M.; Das, R.; Bo, J.; Mu, W.; Hassanin, H. Cloning, purification and characterization of a novel recombinant trehalose synthase (TreS) from Acidiplasma sp. MBA-1 (2019), J. Microbiol. Biotechnol. Food Sci., 8, 1298-1302 .